Romlusevimab (USAN)
KEGG drug D12267

[Properties]
  Formula: C6354H9808N1676O202S40
  Exact mass: 114111.7555
  Mol weight: 114191.64
  Type: Peptide Monoclonal antibody
  Sequence: (Heavy chain) QVQLVQSGSE LKKPGASVKV SCKASGYTFT TYVMNWVRQA PGQGLEWMGW INTNTGNPTY AQGFTGRFVF SLDTSVSTAS LQISSLKAED TAVYYCSSEI TTLGGMDVWG QGTTVTVSSA STKGPSVFPL APSSKSTSGG TAALGCLVKD YFPEPVTVSW NSGALTSGVH TFPAVLQSSG LYSLSSVVTV PSSSLGTQTY ICNVNHKPSN TKVDKKVEPK SCDKTHTCPP CPAPELLGGP SVFLFPPKPK DTLYITREPE VTCVVVDVSH EDPEVKFNWY VDGVEVHNAK TKPREEQYNS TYRVVSVLTV LHQDWLNGKE YKCKVSNKAL PAPIEKTISK AKGQPREPQV YTLPPSRDEL TKNQVSLTCL VKGFYPSDIA VEWESNGQPE NNYKTTPPVL DSDGSFFLYS KLTVDKSRWQ QGNVFSCSVM HEALHNHYTQ KSLSLSPG (Light chain) SYVLTQPPSV SVAPGKTARI TCGGNNIGSK SVHWYQQKPG QAPVLVIYYD SDRPSGIPER FSGSNSGNTA TLTISGVEAG DEADYYCQVW DSISDHRVFG GGTKLTVLGQ PKAAPSVTLF PPSSEELQAN KATLVCLISD FYPGAVTVAW KADSSPVKAG VETTTPSKQS NNKYAASSYL SLTPEQWKSH RSYSCQVTHE GSTVEKTVAP TECS (Disulfide bridge: H22-H96, H146-H202, H222-L213, H228-H'228, H231-H'231, H263-H323, H369-H427, H'22-H'96, H'146-H'202, H'222-L'213, H'263-H'323, H'369-H'427, L22-L87, L136-L195, L'22-L'87, L'136-L'195)

[Efficacy]
  Antiviral

[Targets]
  SARS-CoV-2 spike glycoprotein

[Pathways of the targets]
  Viral genome structure (ko03230)
  Coronavirus disease (ko05171)

[Class]
  Antiviral
  DG03174  Anti-SARS-CoV-2 agent

[Classification]
  Drug groups > Antiviral > DG03174  Anti-SARS-CoV-2 agent
  Antimicrobials > Antivirals > Entry, fusion or uncoating inhibitor > Coronavirus spike protein

[Comment]
  Treatment of SARS-CoV-2 infection

[Cross-references]
  CAS: 2509447-08-7
  PubChem: 497620680
